PSMD8: pathway-derived functional interactions
Reactome functional interaction network. Organism: Homo sapiens.

- PSMD8 acts on [catalysis] AMER1, ANAPC1, ANAPC10, ANAPC11, ANAPC15, ANAPC16, ANAPC2, ANAPC4, ANAPC5, ANAPC7, APC, APOBEC3G, AURKA, AURKB, AXIN1, AXIN2, BIRC2, BIRC3, BTRC, BUB1B, BUB3, CCDC22, CCND1, CCNE1, CCNE2, CD4, CD40, CD40LG, CDC16, CDC20, CDC23, CDC25A, CDC26, CDC27, CDC6, CDK1, CDK2, CDKN1A, CDKN1B, CFTR, CKS1B, COMMD1, COP1, CRY1, CRY2, CSNK1A1, CTNNB1, CUL1, CUL2, CUL3, CUL5, DVL1, DVL2, DVL3, EGLN1, EGLN3, ELOB, ELOC, EPAS1, FBXL7, FBXO5, FZR1, GLI1, GLI2, GLI3, GMNN, GSK3B, GTSE1, HECW1, HIF1A, HIF3A, HIVEP3, HNRNPD, ITCH, KLHL12, LIMD1, LTA, LTB, LTBR, MAD2L1, MAP3K14, MAPK6, NF1, NFE2L2, NFKB1, NFKB2, NFKBIA, NFKBIB, NFKBIE, NOTCH4, NUMB, OAZ1, OAZ2, OAZ3, ODC1, ORC1, PAK2, PER1, PER2, PLK1, PRICKLE1, PTEN, PTTG1, RB1, RBX1, REL, RELA, RELB, RNF146, ROBO3, RPS27A, RUNX2, RUNX3, SHH, SKP1, SKP2, SMURF2, SPOP, SPRED1, SUFU, TNF, TNFRSF11A, TNFRSF12A, TNFRSF13C, TNFRSF1B, TNFSF11, TNFSF12, TNFSF13B, TNFSF14, TNKS, TNKS2, TP53, TP73, TRAF2, TRAF3, UBA52, UBB, UBC, UBE2C, UBE2D1, UBE2E1, UBE2S, UBXN7, VHL, WWP1, ZSWIM8.
- PSMD8 is functionally linked, without direction, to [same complex, shared input] ADRM1, NEDD8, NUB1, PAAF1, PSMA1, PSMA2, PSMA3, PSMA4, PSMA5, PSMA6, PSMA7, PSMA8, PSMB1, PSMB2, PSMB3, PSMB4, PSMB5, PSMB6, PSMB7, PSMC1, PSMC2, PSMC3, PSMC4, PSMC5, PSMC6, PSMD1, PSMD10, PSMD11, PSMD12, PSMD13, PSMD14, PSMD2, PSMD3, PSMD4, PSMD5, PSMD6, PSMD7, PSME4, RIPPLY2, SEM1, TBX6, UBD, UCHL5, USP14.